Curated chemical-gene interactions, Comparative Toxicogenomics Database
Organism: organism not stated

The compound results in decreased susceptibility to protein modified form:
- AGT (PMID 15944212)

Interactions in context:
- the compound inhibits the reaction [AGT protein modified form results in increased expression of SELP protein] (PMID 15944212)
- the compound inhibits the reaction [AGT protein modified form results in increased secretion of CXCL1 protein] (PMID 15944212)
- the compound inhibits the reaction [AGT protein modified form results in increased secretion of CXCL2 protein] (PMID 15944212)
- the compound inhibits the reaction [AGT protein modified form results in increased secretion of CXCL8 protein] (PMID 15944212)
- the compound inhibits the reaction [AGT protein modified form results in increased secretion of Platelet Activating Factor] (PMID 15944212)
- the compound inhibits the reaction [AGT protein modified form results in increased secretion of Superoxides] (PMID 15944212)

Compound: boldine methine (MeSH C506830)
